Pathway figure: ADT Reduced Metabolites in Ketogenesis and Fatty Acid Metabolism
Paper: Metabolomic effects of androgen deprivation therapy treatment for prostate cancer. Jen‐Tsan Chi, et al. Cancer Med. 2020 Jun;9(11):3691-3702. PMC7286468, F4

Caption: ADT Reduced Metabolites in Ketogenesis and Fatty Acid Metabolism. (A) The metabolic pathway of fatty acid, acylcarnitine and ketones in the context of cellular metabolisms in the cytosols and mitochondria. (B, C) ADT reduced the levels of 3‐hydroxybutryic acid (B), fatty acid (palmitoleic acid), and acylcarnitine (octyanoyl‐carnitine, palmitoyl‐carnitine) (C) without changing the levels of free carnitine. The statistical significance (P values) of ADT‐induced changes of indicated metabolites is indicated
